MNXR176541: RXN-12973.c

Reaction: (8Z,11Z,14Z)-eicosatrienoate + ACP = a dihomo gamma linolenoyl [acp] + H2O
Not balanced or not checked.
EC numbers: 3.1.2.14 (oleoyl-[acyl-carrier-protein] hydrolase)

The same reaction in each source database:
- ModelSEED rxn23283 (RXN-12973.c): H2O + a dihomo gamma linolenoyl [acp] = H+ + 8,11,14-Icosatrienoate + ACP
- ModelSEED rxn37723 (RXN-12973.d): H2O + a dihomo gamma linolenoyl [acp] = H+ + 8,11,14-Icosatrienoate + ACP
